# CXCR4-GDF5-HSPA8-HSP90AA1 complex

Organism: Homo sapiens
Source: CORUM
Cell line: ECV-304 cells
Purification: affinity chromatography technology; fluorescent resonance energy transfer
Reference: PMID 11276205

The authors show evidence that the CXCR4-GDF5-HSPA8-HSP90AA1 complex is a main mediator of activation by bacterial lipopolysaccharide.

Subunits (4):
- CXCR4 (C-X-C motif chemokine receptor 4): C-X-C chemokine receptor type 4
- HSP90AA1 (heat shock protein 90 alpha family class A member 1): Heat shock protein HSP 90-alpha
- GDF5 (growth differentiation factor 5): Growth/differentiation factor 5
- HSPA8 (heat shock protein family A (Hsp70) member 8): Heat shock cognate 71 kDa protein

Functions: lipopolysaccharide binding; signal transduction; G protein-coupled receptor signaling pathway; chemokine-mediated signaling pathway
